(GlcNAc)2(Man)5(PP-Dol)1 (cpd21503) in ModelSEED biochemistry

KEGG G00006

Formed in:
- GDP-mannose + (GlcNAc)2(Man)4(PP-Dol)1 <=> GDP + (GlcNAc)2(Man)5(PP-Dol)1 (rxn31715, EC 2.4.1.131)
Consumed in:
- Dolichyl phosphate D-mannose + (GlcNAc)2(Man)5(PP-Dol)1 <=> Dolichyl phosphate + (GlcNAc)2(Man)6(PP-Dol)1 (rxn31499)